Reaction: Sep-tRNA(Cys) + EF1-alpha <-> Enzyme-ligand complex (SABIO-RK)

Methanocaldococcus jannaschii: enzyme, tuf (Q57770). Source: Aminoacylation of tRNA with phosphoserine for synthesis of cysteinyl-tRNA(Cys) (PMID 18425141).
  - EF1-alpha + Sep-tRNA(Cys) => Enzyme-ligand complex